Regulation of translation initiation by the (TOR) pathway, eIF4E activity and eIF2A phosphorylation in response to developmental and environmental cues in plants
Regulation of Translation by TOR, eIF4E and eIF2α in Plants: Current Knowledge, Challenges and Future Perspectives. Ane Sesma, et al. Front Plant Sci. 2017;8:644. PMC5405063, F1

Regulation of translation initiation by the (TOR) pathway, eIF4E activity and eIF2α phosphorylation in response to developmental and environmental cues in plants. Different treatments activate plants’ TOR and GCN2 that promote downstream phosphorylation of S6K and eIF2α, respectively. In addition, eIF4E and eIFiso4E activity could be also regulated in these organisms, although the possible mechanisms involved in this regulation has not been elucidated yet. Despite that these events could lead to regulation of translation initiation (based on the information in other eukaryotes), in some cases the precise role of these pathways in translational control remains unclear in plants. Solid lines highlight experimentally demonstrated associations among processes; in contrast, dashed lines represent possible links that are missing or unresolved in plants.

Candidate Homo sapiens genes, from OCR of the figure and alias matching: CD2, EIF4E, GCN1, EIF2A, EIF3H
